# phospholipase A1 (Phospholipase A1, pldA, UniProt P0A921)

Organism: Escherichia coli K-12
EC: 3.1.1.32; 3.1.1.4

## Reactions catalysed
phosphatidylcholine(1+) => α-Linolenic acid

## Function
Involved in phospholipase activity. Has broad substrate specificity including hydrolysis of phosphatidylcholine with phospholipase A2 (EC 3.1.1.4) and phospholipase A1 (EC 3.1.1.32) activities. Strong expression leads to outer membrane breakdown and cell death; is dormant in normal growing cells. Required for efficient secretion of bacteriocins.